MNXR181349: alcohol dehydrogenase [NAD(P)+]

Reaction: NADP(+) + (1R,2S,4R)-borneol = decanal + NADPH
Not balanced or not checked.
Compounds:
- NADP(+) (MNXM5; chebi:58349), C21H25N7O17P3, charge -3, SMILES NC(=O)C1=CC=C[N+]([C@@H]2O[C@H](COP(=O)([O-])OP(=O)([O-])OC[C@H]3O[C@@H](N4C=NC5=C4N=CN=C5N)[C@H](OP(=O)([O-])[O-])[C@@H]3O)[C@@H](O)[C@H]2O)=C1
- (1R,2S,4R)-borneol (MNXM733357; chebi:15393), C10H18O, charge 0, SMILES CC1(C)[C@@H]2CC[C@@]1(C)[C@@H](O)C2
- decanal (MNXM7260; chebi:31457), C10H20O, charge 0, SMILES CCCCCCCCCC=O
- NADPH (MNXM738702; chebi:57783), C21H26N7O17P3, charge -4, SMILES NC(=O)C1=CN([C@@H]2O[C@H](COP(=O)([O-])OP(=O)([O-])OC[C@H]3O[C@@H](N4C=NC5=C4N=CN=C5N)[C@H](OP(=O)([O-])[O-])[C@@H]3O)[C@@H](O)[C@H]2O)C=CC1
EC numbers: 1.1.1.71 (alcohol dehydrogenase [NAD(P)(+)])

The same reaction in each source database:
- ModelSEED rxn36014 (alcohol dehydrogenase [NAD(P)+]; ALCOHOL-DEHYDROGENASE-NADP+-RXN.c.metaexp.CPD-1903_CPD-8490_NADP_NADPH; alcohol dehydrogenase [NAD(P)]; alcohol:NAD(P)+ oxidoreductase; aldehyde reductase (NADPH/NADH); retinal reductase): NADP + 3 H+ + d-Borneol = NADPH + Decanal
